MNXR167487: reaction in the MetaNetX namespace

Reaction: a 1,2-diacyl-sn-glycero-3-phosphocholine (MNXM1364390) [side 1] = a 1,2-diacyl-sn-glycero-3-phosphocholine (MNXM1364390) [side 2]
Mass and charge balanced. Transport between compartments.
Compounds:
- a 1,2-diacyl-sn-glycero-3-phosphocholine (MNXM1364390; chebi:57643), C10H18NO8P*2, charge 0, SMILES [*]C(=O)OC[C@H](COP(=O)([O-])OCC[N+](C)(C)C)OC([*])=O

The same reaction in each source database:
- Rhea 38571: a 1,2-diacyl-sn-glycero-3-phosphocholine(in) = a 1,2-diacyl-sn-glycero-3-phosphocholine(out)
